Type: protein
Organism: Homo sapiens

Targets:
[this protein] down-regulates the activity of CAPN1 by binding. PMID 25969760
[this protein] down-regulates the activity of CAPN2 by binding. PMID 25969760
[this protein] down-regulates the activity of CAPN3 by binding. PMID 25969760

Regulator: CAST
Identifier: P20810
Protein name: Calpastatin